Organism: Pseudomonas aeruginosa PAO1
Location: Cytoplasmic
General function: oxidation-reduction process
Specific function: zinc ion binding, oxidoreductase activity

Protein: probable oxidoreductase (PA1648)